SAM regulon
Clostridium botulinum A str. ATCC 3502, RegPrecise 3

Biological process: Methionine biosynthesis
Effector: S-adenosylmethionine
Regulator family: RF00162
Regulog: SAM - Clostridiaceae
Regulator type: RNA regulatory element
Size: 11 genes in 5 operons
Method: comparative genomics reconstruction; positions are relative to the first gene's start codon

Regulated operons:
Operon metK
  Element: TCTTATCAAGAGAGG... at -180 (score 94.7)
  metK (CBO0168): S-adenosylmethionine synthetase (EC 2.5.1.6)
Operon metT
  Element: ATTCTTATCCAGAGC... at -248 (score 88.4)
  metT (CBO3402): Methionine transporter MetT
Operon metN-metP-metQ
  Element: TCTTATCAAGAGCGG... at -206 (score 96.9)
  metN (CBO1084): Methionine ABC transporter ATP-binding protein
  metP (CBO1085): Methionine ABC transporter permease protein
  metQ (CBO1086): Methionine ABC transporter substrate-binding protein
Operon metF-msd-metH
  Element: ACTTATCAAGAGAGG... at -225 (score 96)
  metF (CBO1621): 5,10-methylenetetrahydrofolate reductase (EC 1.5.1.20)
  msd (CBO1622): Methionine synthase activation domain (EC 2.1.1.13)
  metH (CBO1623): 5-methyltetrahydrofolate--homocysteine methyltransferase (EC 2.1.1.13)
Operon metY-hom-metA
  Element: GCTCTTATCAAGAGT... at -231 (score 85.3)
  metY (CBO1876): O-acetylhomoserine sulfhydrylase (EC 2.5.1.49) / O-succinylhomoserine sulfhydrylase (EC 2.5.1.48)
  hom (CBO1875): Homoserine dehydrogenase (EC 1.1.1.3)
  metA (CBO1874): Homoserine O-succinyltransferase (EC 2.3.1.46)
